MNXR122263: acyl-lipid omega-6 desaturase (cytochrome b5)

Reaction: 1,2-di-(9Z-octadecenoyl)-sn-glycero-3-phosphocholine (MNXM1364449) + 2 a reduced b-type cytochrome (MNXM726611) + O2 (MNXM735438) = 2 an oxidized b-type cytochrome (MNXM726594) + 1-(9Z)-octadecenoyl-2-(9Z,12Z)-octadecadienoyl-sn-glycero-3-phosphocholine (MNXM7973) + 2 H2O (WATER)
Not balanced or not checked.
EC numbers: 1.14.19.22 (acyl-lipid omega-6 desaturase (cytochrome b5))

The same reaction in each source database:
- MetaCyc RXN-8327: 1-oleoyl-2-oleoyl-phosphatidylcholine + dioxygen + 2 a ferrocytochrome b5 + 2 H+ => 1-oleoyl-2-linoleoyl-phosphatidylcholine + 2 H2O + 2 a ferricytochrome b5
